COX2 (cytochrome c oxidase subunit II)
Signalling relations curated in SPIKE. Organism: Homo sapiens.

Interacts with: NELFCD (IP) [PMID 17353931]; HLA-B (Y2H) [PMID 17145710, 17353931]; YWHAE (Y2H) [PMID 20936779]; PINX1 (IP) [PMID 17353931]; TRAF6 (Y2H) [PMID 17145710, 17353931]